A KEGG ortholog group

Pathways
  MAPK signaling pathway (map04010)
  Cardiac muscle contraction (map04260)
  Adrenergic signaling in cardiomyocytes (map04261)
  Oxytocin signaling pathway (map04921)
  Hypertrophic cardiomyopathy (map05410)
  Arrhythmogenic right ventricular cardiomyopathy (map05412)
  Dilated cardiomyopathy (map05414)

Functional classification
  KEGG Orthology (KO) > Brite Hierarchies > Protein families: signaling and cellular processes > Ion channels
  Ion channels > Voltage-gated cation channels > Calcium channel, voltage-gated (Cav)

The ortholog described above: voltage-dependent calcium channel beta-1
KEGG ortholog K04862
Symbol: CACNB1

Genes in model organisms
  Homo sapiens (human): CACNB1
  Mus musculus (house mouse): Cacnb1
  Rattus norvegicus (rat): Cacnb1
  Danio rerio (zebrafish): cacnb1

Cross-references
  GO: 0005245
  TC: 8.A.22.1.1

References
  Collin T et al. Molecular cloning of three isoforms of the L-type voltage-dependent calcium channel beta subunit from normal human heart. Circ Res 72:1337-44 (1993) PMID:7916667
